A KEGG ortholog group

## Reactions catalysed
- Nopaline + H2O + Acceptor <=> L-Arginine + 2-Oxoglutarate + Reduced acceptor (R12706)

## Pathways
- Arginine and proline metabolism (map00330)
- Metabolic pathways (map01100)

The ortholog described above: nopaline oxidase subunit B
KEGG ortholog K24953
Symbol: noxB

## Cross-references
- COG: COG0665

## References
- Zanker H et al. Octopine and nopaline oxidases from Ti plasmids of Agrobacterium tumefaciens: molecular analysis, relationship, and functional characterization. J Bacteriol 176:4511-7 (1994) PMID:8045881
